Olfr1535 (MGI:MGI:3031369)
GO-CAM causal activity model. Organism: Mus musculus.

Annotated activities:
- Or2b7 acts causally upstream of or within sensory perception of smell [sequence alignment: PMID 14611657]
- Or2b7 acts causally upstream of or within G protein-coupled receptor signaling pathway [sequence alignment: PMID 14611657]
- Or2b7 has olfactory receptor activity [sequence alignment: PMID 14611657]
Other statements:
- Or2b7 (located in membrane) [sequence alignment: PMID 14611657]